Diminazen Aceturate Protects Pulmonary Ischemia-Reperfusion Injury via Inhibition of ADAM17-Mediated Angiotensin-Converting Enzyme 2 Shedding
Diminazen Aceturate Protects Pulmonary Ischemia-Reperfusion Injury via Inhibition of ADAM17-Mediated Angiotensin-Converting Enzyme 2 Shedding. Li-Fang Wang, et al. Front Pharmacol. 2021;12:713632. PMC8546118, F1

The renin-angiotensin system. The RAS classic axis consists of the membrane protein angiotensin converting enzyme (ACE), vasoconstrictor angiotensin II (AngII) and its specific receptor type1 angiotensin II receptor (AT1R). Activation of ACE-AngII-AT1R pathway could induce pulmonary vasospasm or aseptic inflammation. Meanwhile, autocrine or paracrine signalling of AngII was counterbalanced by membrane protein ACE2, which, with ACE, degragates AngI and AngII into protein fragments Ang1-7. The ACE2-Ang1-7-Mas pathway, also called the protective arm of RAS, exhibits a protective action in the lungs.

Automatic matches of the figure's words to Mus musculus gene names (unchecked): Ace, Ang2, Ang4, Ang5, Ang6, Ace2
